Regulon: RutR regulon
Organism: Escherichia coli K-12 MG1655
Source: RegulonDB 14.5
Regulator type: transcription factor
Targets: 16 genes (2 activated, 14 repressed, 0 both)
Site symmetry: inverted-repeat
Sequences: binding site in capitals, flanks in lower case
RutR regulates genes directly or indirectly involved in the complex pathway of pyrimidine metabolism and also plays a role in regulation of the genes for degradation of purines and genes for maintenance of pH homeostasis . This protein belongs to the TetR family, whose members have an N-terminal DNA-binding domain that contains a helix-turn-helix motif and a C-terminal domain for dimerization and ligand binding . RutR recognizes and binds a 16-bp (7-2-7) inverted repeat consensus sequence , where the central A/T nucleotide in each half-site appears to be the most important for the site . This binding is inhibited when uracil and thymine bind to RutR, although the effect is greater for uracil than for thymine .
Encoded by: rutR
Also called: YcdC; RutR
Active forms: DNA-binding transcriptional dual regulator RutR
Inactive forms: RutR-thymine, RutR-uracil
Effectors that inactivate it: thymine, uracil

Regulated transcription units and genes:
- pdeR (promoter pdeRp, sigma38): pdeR, cyclic di-GMP phosphodiesterase PdeR
    repressor; weak evidence (gene expression analysis). PMID 17919280
- carAB (promoter carAp1, sigma70): carA, carbamoyl-phosphate synthetase small subunit; carB, carbamoyl-phosphate synthetase large subunit
    activator, site aatgtaaattTTGACCATTTGGTCCActtttttctg at -184.0 from the transcription start; confirmed evidence (binding of purified proteins; automated inference based on similarity to consensus sequences; site mutation; gene expression analysis; high-throughput dna affinity purification (dap) sequencing). PMID 17919280, 18515344, 34824476, 20472642, 25685666
- gadXW (promoter gadXp, sigma38): gadX, DNA-binding transcriptional dual regulator GadX; gadW, DNA-binding transcriptional dual regulator GadW
    repressor, site gtgttcaacgTTGACTACCTGGGTGGTCAAattggtactt at -824.5 from the transcription start; strong evidence (binding of purified proteins; gene expression analysis). PMID 17919280
- rutR (promoter rutRp2, sigma70): rutR, DNA-binding transcriptional regulator RutR
    repressor, site tggtaaaaagTGGACTAAACGGTCAAAAcagttgcaca at 16.5 from the transcription start; confirmed evidence (binding of purified proteins; automated inference based on similarity to consensus sequences; site mutation; gene expression analysis; high-throughput dna affinity purification (dap) sequencing). PMID 17919280, 18515344, 34824476, 25685666
- rutABCDEFG (promoter rutAp, sigma54): rutA, pyrimidine monooxygenase RutA; rutB, ureidoacrylate amidohydrolase; rutC, 3-aminoacrylate deaminase; rutD, putative aminoacrylate hydrolase RutD; rutE, probable malonic semialdehyde reductase; rutF, FMN reductase RutF; rutG, pyrimidine:H+ symporter
    repressor, site tgtgcaactgTTTTGACCGTTTAGTCCActttttacca at -102.5 from the transcription start; confirmed evidence (binding of purified proteins; automated inference based on similarity to consensus sequences; site mutation; gene expression analysis; high-throughput dna affinity purification (dap) sequencing). PMID 17919280, 18515344, 34824476, 25685666
- nemRA (promoter nemRp, sigma70): nemR, DNA-binding transcriptional repressor NemR; nemA, N-ethylmaleimide reductase
    repressor, site ttgcttgcacTAGACCGACTGGTCTActacactcca at -20.5 from the transcription start; strong evidence (automated inference based on similarity to consensus sequences; binding of purified proteins; gene expression analysis). PMID 18515344
- fepB (promoter fepBp, sigma70): fepB, ferric enterobactin ABC transporter periplasmic binding protein
    repressor, site attgtgcgctTTGTCGAATTTGTCATtacgccctta at 172.5 from the transcription start; strong evidence (automated inference based on similarity to consensus sequences; binding of purified proteins; gene expression analysis). PMID 18515344
